Organism: Homo sapiens
Assembly: Heterotrimer

Components:
PPP2R1A (Serine/threonine-protein phosphatase 2A 65 kDa regulatory subunit A alpha isoform, UniProt P30153), 1 copy
PPP2CA (Serine/threonine-protein phosphatase 2A catalytic subunit alpha isoform, UniProt P67775), 1 copy
PPP2R2C (Serine/threonine-protein phosphatase 2A 55 kDa regulatory subunit B gamma isoform, UniProt Q9Y2T4), 1 copy

EC: 3.1.3.16
Rhea reactions: RHEA:20629, RHEA:47004
Evidence: biological system reconstruction evidence based on paralogy evidence used in manual assertion (ECO:0005546); intact:EBI-16802856
References: PMID 17274953

Complex: Serine/threonine-protein phosphatase 2A complex, B55 gamma variant
Complex Portal accession: CPX-26587

Serine/threonine protein phosphatase complex with a central role in the control of cell cycle progression through mitosis. It also regulates the entry into mitosis at the G2/M checkpoint.

Properties: PP2A enzymes consist of heterotrimeric phosphatases comprise an elongated scaffolding “A” subunit, a catalytic “C” subunit, and a substrate-determining regulatory “B” subunit. The C subunit anchors at the C-terminal region of the A subunit, with its carboxyl-terminus sandwiched between the A and B subunits. The B subunit interacts with the N-terminal region of the A subunit.

Gene Ontology: protein phosphatase type 2A complex (GO:0000159); protein serine/threonine phosphatase activity (GO:0004722)